Curated chemical-gene interactions, Comparative Toxicogenomics Database
Organism: Danio rerio

Effects on cell and tissue processes:
- [bisphenol A affects carbohydrate metabolic process] which affects the abundance of the compound, in Tissues (PMID 36152365)
- [bisphenol AF affects carbohydrate metabolic process] which affects the abundance of the compound, in Tissues (PMID 36152365)
- [bisphenol S affects carbohydrate metabolic process] which affects the abundance of the compound, in Tissues (PMID 36152365)

Compound: Sucrose (MeSH D013395)
